DTTP biosynthesis in Haloarcula marismortui (strain ATCC 43049 / DSM 3752 / JCM 8966 / VKM B-1809) (Halobacterium marismortui)

Class: Pyrimidine metabolism

Member: Flavin-dependent thymidylate synthase, gene thyX (rrnAC1121), UniProt Q5V325, EC 2.1.1.148
  dUMP + (6R)-5,10-methylene-5,6,7,8-tetrahydrofolate + NADPH + H(+) = dTMP + (6S)-5,6,7,8-tetrahydrofolate + NADP(+) [RHEA:29043]
  Cofactors: FAD
  Evidence for the pathway: by sequence model
